MNXR205052: reaction in the MetaNetX namespace

Reaction: 9,12,15,18,21-Tetracosapentaenoic acid (MNXM1507854) [side 1] + H(+) (MNXM1) [side 2] + ADP (MNXM40333) [side 2] + phosphate (MNXM9) [side 2] = 9,12,15,18,21-Tetracosapentaenoic acid (MNXM1507854) [side 2] + ATP (MNXM3) [side 2] + H2O (WATER) [side 2]
Mass and charge balanced. Transport between compartments.
Compounds:
- 9,12,15,18,21-Tetracosapentaenoic acid (MNXM1507854; hmdb:HMDB0247624), C24H38O2, charge 0, SMILES CCC=CCC=CCC=CCC=CCC=CCCCCCCCC(=O)O
- H(+) (MNXM1; mnx:PROTON), H, charge 1, SMILES [H+]
- ADP (MNXM40333; chebi:456216), C10H12N5O10P2, charge -3, SMILES NC1=NC=NC2=C1N=CN2[C@@H]1O[C@H](COP(=O)([O-])OP(=O)([O-])[O-])[C@@H](O)[C@H]1O
- phosphate (MNXM9; chebi:43474), HO4P, charge -2, SMILES [H]OP(=O)([O-])[O-]
- ATP (MNXM3; chebi:30616), C10H12N5O13P3, charge -4, SMILES NC1=NC=NC2=C1N=CN2[C@@H]1O[C@H](COP(=O)([O-])OP(=O)([O-])OP(=O)([O-])[O-])[C@@H](O)[C@H]1O
- H2O (WATER; mnx:WATER), H2O, charge 0, SMILES [H]O[H]

The same reaction in each source database:
- VMH HMR_0371: Water [cytosol] + ATP [cytosol] + tetracosapentaenoic acid, n-3 [cytosol] => h [cytosol] + ADP [cytosol] + hydrogenphosphate [cytosol] + tetracosapentaenoic acid, n-3 [extracellular]
